MNXR151574: branched chain alpha-keto acid dehydrogenase E2 subunit (din3)

Reaction: Acetylpseudotropine = pseudotropine
Not balanced or not checked.
EC numbers: 2.3.1.-

The same reaction in each source database:
- ModelSEED rxn04567 (branched chain alpha-keto acid dehydrogenase E2 subunit (din3); R_R06736_c): Pseudotropine = Acetylpseudotropine
